Automatic matches of the figure's words to Homo sapiens gene names (unchecked): PPAT, APRT, AIR, MTHFD1, PAICS, GOT2, ADSL, GMPS
Automatic matches of the figure's words to Mus musculus gene names (unchecked): oh, thf, Ppat, H20, Aprt, Mthfd1, Paics, Got2, Adsl, Gmps, Atic

Caption: Purine metabolic pathways. The schematic representation shows the de novo and salvage pathways and their crosstalk with mitochondria. The conserved de novo biosynthesis pathway to generate IMP consists of 10 chemical steps catalyzed by 6 gene products in humans. These include the trifunctional enzyme TGART, composed of GAR synthetase (GARS), GAR transformylase (GARTfase), and AIR synthetase (AIRS) domains; the bifunctional enzymes PAICS, composed of CAIR synthetase/AIR carboxylase (CAIRS) and SAICAR synthetase (SAICARS), and ATIC, composed of AICAR transformylase (AICART) and IMP cyclohydrolase (IMPCH); and three monofunctional enzymes, phosphoribosyl amidotransferase (PPAT), formylglycinamidine ribonucleotide synthetase (FGAMS), and adenylosuccinate lyase (ADSL). Downstream IMP is converted to (1) GMP through stepwise reactions of IMP dehydrogenase (IMPDH) followed by GMP synthetase (GMPS) and (2) AMP via adenylosuccinate synthetase (ADSS) followed by ADSL. The salvage pathway requires PRPP to generate IMP and GMP through one-step reactions mediated by hypoxanthine phosphoribosyltransferase (HPRT) utilizing hypoxanthine and guanine bases. AMP is generated by adenine phosphoribosyltransferase (APRT) utilizing adenine base and PRPP as substrates. Mitochondria supply precursors for purine de novo biosynthesis including glycine, N10-formyl THF, and aspartic acid through their one-carbon cycle (1C cycle) and tricarboxylic acid cycle (TCA).
Paper: The Intersection of Purine and Mitochondrial Metabolism in Cancer. Humberto De Vitto, et al. Cells. 2021 Oct;10(10):2603. PMC8534091, F1
Pathway figure: Intersection of Purine and Mitochondrial Metabolism in Cancer
